Baliospermin
KEGG compound C09065

Properties
- Formula: C32H50O8
- Exact mass: 562.3506
- Mol weight: 562.73

Classification
- Phytochemical compounds > Terpenoids > Diterpenoids (C20) > Others

Cross-references
- CAS: 66583-56-0
- PubChem: 11257
- ChEBI: 2987
- KNApSAcK: C00003406
- J-GLOBAL: J39.304E
